MNXR163015: Thiamine-phosphate diphoshorylase

Reaction: 4-Methyl-5-[2-(phosphonooxy)ethyl]-1,3-thiazole-2-carboxylate (MNXM1092737) + 4-amino-2-methyl-5-(diphosphooxymethyl)pyrimidine (MNXM1101289) = diphosphate (MNXM11) + CO2 (MNXM13) + thiamine phosphate (MNXM662)
Not balanced or not checked.
Compounds:
- 4-Methyl-5-[2-(phosphonooxy)ethyl]-1,3-thiazole-2-carboxylate (MNXM1092737; biggM:cthzp)
- 4-amino-2-methyl-5-(diphosphooxymethyl)pyrimidine (MNXM1101289; chebi:57841), C6H8N3O7P2, charge -3, SMILES CC1=NC(N)=C(COP(=O)([O-])OP(=O)([O-])[O-])C=N1
- diphosphate (MNXM11; chebi:33019), HO7P2, charge -3, SMILES [H]OP(=O)([O-])OP(=O)([O-])[O-]
- CO2 (MNXM13; chebi:16526), CO2, charge 0, SMILES O=C=O
- thiamine phosphate (MNXM662; chebi:37575), C12H16N4O4PS, charge -1, SMILES CC1=NC(N)=C(C[N+]2=CSC(CCOP(=O)([O-])[O-])=C2C)C=N1

The same reaction in each source database:
- BiGG TMPPP_1 (Thiamine-phosphate diphoshorylase): CO2 CO2 + Diphosphate + Thiamin monophosphate = 2-Methyl-4-amino-5-hydroxymethylpyrimidine diphosphate + 2 H+ + 4-Methyl-5-[2-(phosphonooxy)ethyl]-1,3-thiazole-2-carboxylate
- BiGG TMPPP_h (Thiamine-phosphate diphosphorylase): CO2 CO2 + Diphosphate + Thiamin monophosphate = 2 H+ + 2-Methyl-4-amino-5-hydroxymethylpyrimidine diphosphate + 4-Methyl-5-[2-(phosphonooxy)ethyl]-1,3-thiazole-2-carboxylate
